Organism: Homo sapiens
Source: CellChatDB, pathway

Members (16):
- IFNA10, IFNA13, IFNA14, IFNA16, IFNA17, IFNA2, IFNA21, IFNA4, IFNA5, IFNA6, IFNA7, IFNA8, IFNB1, IFNE, IFNK, IFNW1

Category: IFN-I